2-arachidonoylglycerol biosynthesis
Source: HumanCyc, through Pathway Commons. Organism: Homo sapiens.
The pairs below are inferred automatically from reactions and complexes. Any citations are for those, not for the pair itself.

Relations between its molecules:
p-hydroxymercuribenzoate affects DAGLA [PMID 14610053, 20147530].
Each of mercury(2+), calcium(2+), glutathionate(1-) affects DAGLA [PMID 14610053, 20147530]; DAGLB [PMID 14610053].
DDHD1 catalyses a step that precedes the step catalysed by PLCB1 [PMID 20359546, 24076015]; PLCB2 [PMID 20359546].
PLCB1 catalyses a step that precedes the step catalysed by DAGLA [PMID 1333955, 1374290, 1376928, 1599430, 1644792, 1705565 and 25 more]; DAGLB [PMID 1333955, 1374290, 1376928, 1599430, 1644792, 1705565 and 24 more].
2-arachidonoyl-sn-glycero-3-phosphate(2-) is used to produce 2-arachidonoylglycerol.
DAGLA controls production of fatty acid [PMID 10348910, 14610053, 19126434, 20147530]; 2-arachidonoylglycerol [PMID 8050374, 8113807, 10348910, 14610053, 19126434, 20147530].
DAGLB controls production of fatty acid [PMID 10348910, 14610053, 19126434]; 2-arachidonoylglycerol [PMID 8050374, 8113807, 10348910, 14610053, 19126434].
DDHD1 controls production of fatty acid [PMID 20359546].
PLCB1 controls production of 1D-myo-inositol 1,4,5-trisphosphate(6-) [PMID 1333955, 1374290, 1376928, 1599430, 1644792, 1705565 and 25 more]; 2-arachidonoylglycerol [PMID 24076015].
PLCB2 controls production of 1D-myo-inositol 1,4,5-trisphosphate(6-) [PMID 1333955, 1374290, 1376928, 1599430, 1644792, 1705565 and 24 more]; 2-arachidonoylglycerol.

Genes (5): DAGLA, DAGLB, DDHD1, PLCB1, PLCB2
Small molecules (8): 1D-myo-inositol 1,4,5-trisphosphate(6-); 2-arachidonoyl-sn-glycero-3-phosphate(2-); 2-arachidonoylglycerol; calcium(2+); fatty acid; glutathionate(1-); mercury(2+); p-hydroxymercuribenzoate